RHEA:68332: (R)-4'-phosphopantothenate + H2O = (R)-pantothenate + phosphate

Left side:
- (R)-4'-phosphopantothenate [(R)-4'-phosphonatopantothenate(3−)]: CHEBI:10986; formula C9H15NO8P, charge -3; SMILES CC(C)(COP(=O)([O-])[O-])[C@@H](O)C(=O)NCCC(=O)[O-]
- H2O [water]: CHEBI:15377; formula H2O, charge 0; SMILES O
Right side:
- (R)-pantothenate: CHEBI:29032; formula C9H16NO5, charge -1; SMILES CC(C)(CO)[C@@H](O)C(=O)NCCC(=O)[O-]
- phosphate [hydrogenphosphate]: CHEBI:43474; formula HO4P, charge -2; SMILES O=P([O-])([O-])O
Reaction SMILES (left to right): CC(C)(COP(=O)([O-])[O-])[C@@H](O)C(=O)NCCC(=O)[O-].[H]O[H]>>CC(C)(CO)[C@@H](O)C(=O)NCCC(=O)[O-].O=P([O-])([O-])O
Status: approved, chemically balanced.

Enzymes curated in Swiss-Prot (2 proteins, 2 organisms):
- Arabidopsis thaliana (Mouse-ear cress): PANK2, Pantothenate kinase 2 (Q8L5Y9; physiological direction left-to-right; experimental; PMID:27322068)
- Oryza sativa subsp. japonica (Rice): Os09g0533100, Pantothenate kinase 2 (Q0J035; physiological direction left-to-right; by similarity)

Literature: PMID:27322068
